iRhto1108C (BioModels MODEL2408140001): Phenylalanine metabolism
Organism: an unnamed organism
12 reactions and 18 genes.
The model assigns no subsystems; reactions are grouped by the KEGG pathway of their KEGG reaction, so a group may be only a fragment of its pathway.

reaction | equation | compartment | EC | gene rule | PMID
ALCD25xi_c: aldehyde dehydrogenase (2-phenylethanol, NAD) | H+ + NADH + phenylacetaldehyde -> 2-phenylethanol + NAD | cytoplasm | 1.1.1.1, 1.1.1.284 | ADH5 or SFA1 or ADH1 | -
ALCD25xi_m: aldehyde dehydrogenase (2-phenylethanol, NAD) | H+ + NADH + phenylacetaldehyde -> 2-phenylethanol + NAD | mitochondrion | 1.1.1.1, 1.1.1.284 | ADH4 or rt3939 | -
PHETA1_c: phenylalanine transaminase | 2-oxoglutarate + L-phenylalanine <-> L-glutamate + keto-phenylpyruvate | cytoplasm | 2.6.1.1 | ARO8 or rt1784 or BNA3,ALT2 | -
PADAH_c: 2-phenylacetamide amidohydrolase | H2O + 2-Phenylacetamide <-> ammonium + phenylacetate | cytoplasm | 3.5.1.4 | AMD2 | -
PACCOAE_c: phenylacetyl-CoA thioesterase | H2O + phenylacetyl-CoA -> CoA + H+ + phenylacetate | cytoplasm | 3.1.2.- | rt6217 | -
4CMCOAL_x: 4-coumarate-CoA ligase | 4-Coumarate + ATP + CoA -> AMP + p-coumaroyl-CoA + diphosphate | peroxisome | 6.2.1.2 | rt6434 or rt3465 or PCS60 or rt8267 | -
3HPPPNH_c: 3-(3-hydroxyphenyl)propanoate hydroxylase | 3-(3-hydroxy-phenyl)propionate + H+ + NADH + oxygen -> 3-(2,3-dihydroxyphenyl)propanoate + H2O + NAD | cytoplasm | 1.14.13.127 | rt6518 | -
3HCINNMH_c: 3-hydroxycinnamate hydroxylase | 3-hydroxycinnamate + H+ + NADH + oxygen -> 2,3-dihydroxycinnamate + H2O + NAD | cytoplasm | 1.14.13.127 | rt6518 | -
CFCOAMT_c: caffeoyl-CoA O-methyltransferase | S-adenosyl-L-methionine + caffeoyl-CoA -> S-adenosyl-L-homocysteine + feruloyl-CoA + H+ | cytoplasm | 2.1.1.104 | rt5076 or rt5077 | -
4CMCOAL_c: 4-coumarate-CoA ligase | 4-Coumarate + ATP + CoA -> AMP + p-coumaroyl-CoA + diphosphate | cytoplasm | 6.2.1.2 | rt6434 or rt3465 or PCS60 or rt8267 | -
PACCOAL_x: phenylacetyl-CoA ligase | ATP + CoA + phenylacetate -> AMP + phenylacetyl-CoA + diphosphate | peroxisome | 6.2.1.30 | rt6434 | -
PACCOAE_x: phenylacetyl-CoA thioesterase | H2O + phenylacetyl-CoA -> CoA + H+ + phenylacetate | peroxisome | 3.1.2.- | rt5558 | -